UBE2A (Homo sapiens): relations recorded in PhosphoSitePlus

UBE2A has its phosphorylation controlled by CDK1 [PMID 11953320, 25159151, 27251275]; CDK2 [PMID 11953320, 25159151, 27251275].